Mechanical cues are potential temporal regulators of tip–stalk selection and angiogenesis
Temporal dynamics of angiogenesis: the emerging role of mechanoregulated pathways. Shayan Zarin-Bal, et al. Biochem Soc Trans. 2025 Aug 04;NA(NA). PMC12410000, F2

(A) Cyclic strain and shear stress trigger PIEZO1 channel activity, causing calcium oscillations and, consequentially, YAP/TAZ nuclearization, which is also influenced by extracellular matrix stiffness. (B) Overview of how the mechanical cues affect YAP/TAZ nuclearization and, consequently, the Notch pathway (via DLL4 and LFNG). (C) This effect on Notch, in turn, affects the temporal dynamics of signaling activity, dictating the dynamics of phenotypic selection and shuffling, which influence the final vascular network topology. DLL4, delta-like ligand 4; NOTCH, ; PIEZO1, ;TAZ, transcriptional coactivator with PDZ-binding motif; VEGF, vascular endothelial growth factor; YAP, yes-associated protein

Text mining of the figure suggests these Homo sapiens genes: DLL4, PIEZO1, LFNG
